# syndecan
Organism: Homo sapiens
Source: Matrisome, locational category of intercellular communication
Parent category: cell surface

Members (5):
, SDC1, SDC2, SDC3, SDC4